Pathway figure: Signaling pathways mediating Beta-adrenergic effects on the cardiac microtubule network
Paper: Cytoskeletal role in protection of the failing heart by β-adrenergic blockade. Guangmao Cheng, et al. Am J Physiol Heart Circ Physiol. 2012 Feb 1;302(3):H675-H687. PMC3353781, F8
Candidate Homo sapiens genes, from OCR of the figure and alias matching: PAK1, AR, MAP4

Caption: Signaling pathways mediating β-adrenergic effects on the cardiac microtubule network. The nonselective β-agonist isoproterenol, which is structurally similar to adrenaline, activates both β1- and β2-adrenergic receptors (AR), but as shown by the data in the predominant effects on Pak1 and then phosphatase activation are mediated through the β1-adrenoceptor-Gspathway. The nonselective competitive β-antagonist propranolol blocks or reverses the activation of this same pathway. Feline MAP4 Serine-924 is homologous to human MAP4 Serine-914. PI3K, phosphatidylinositol-3-kinase.
